Detection of light stimulus involved in visual perception enabled by bbs1 Drer
Organism: Danio rerio
Type: Gene Ontology causal activity model

Activities:
1. activity of bbs1 [mutant phenotype: PMID 35277505]
   is causally upstream of or within detection of light stimulus involved in visual perception [mutant phenotype: PMID 35277505]

2. activity of bbs1 [mutant phenotype: PMID 35277505]
   is causally upstream of or within photoreceptor cell outer segment organization [mutant phenotype: PMID 35277505]

3. activity of bbs1 [mutant phenotype: PMID 35277505]
   is causally upstream of or within cholesterol homeostasis [mutant phenotype: PMID 35277505]
Other statements:
- bbs1
- cholesterol homeostasis
- detection of light stimulus involved in visual perception
- molecular_function
- photoreceptor cell outer segment organization

Gene products: bbs1